Candidate Homo sapiens genes, from OCR of the figure and alias matching: MTOR, SMAD3, HDAC6

Caption: HDAC6 inhibitor such as TubA induces a decrease in HDAC6 activity that leads to an acetylation of α-tubulin and of Smad3. HDAC6 pharmacological inhibition allows an increase of α-tubulin acetylation to restore DGC and stabilize MT network/NMJ organization. Additionally, specific inhibition of HDAC6 increases acetylation of Smad3 which can interfere with TGF-β signaling to both reduce muscle atrophy by reducing the expression of key actors such as MAFbx/MuRF1 and to stimulate protein synthesis via mTOR pathway. Our results identify HDAC6 as a pharmacological target of interest for DMD.
Paper: Pharmacological inhibition of HDAC6 improves muscle phenotypes in dystrophin-deficient mice by downregulating TGF-β via Smad3 acetylation. Alexis Osseni, et al. Nat Commun. 2022;13:7108. PMC9675748, F6
Pathway figure: Consequences of HDAC6 activity inhibition regulation through TubA treatment in DMD mice model
